MSH3 (SGD:S000000688)
Organism: Saccharomyces cerevisiae S288C
Type: Gene Ontology causal activity model

Annotated activities:
- MSH3 has DNA insertion or deletion binding [PMID 8805366]
- MSH3 has double-strand/single-strand DNA junction binding [PMID 16781730]
- MSH3 acts in DNA recombination [PMID 15920474]
- MSH3 acts in mitotic recombination [PMID 8849883]
- MSH3 acts in replication fork arrest [PMID 27045900]
- MSH3 acts in removal of nonhomologous ends [PMID 9256462]
- MSH3 acts in mismatch repair [PMID 8510668]
- MSH3 acts in meiotic mismatch repair [PMID 16702432]
Other statements:
- MSH3 (contributes to Y-form DNA binding) [PMID 16781730]
- MSH3 (contributes to heteroduplex DNA loop binding) [PMID 16781730]
- MSH3 (contributes to mismatched DNA binding) [PMID 17636021]
- MSH3 (located in cytoplasm) [PMID 14562095]
- MSH3 (located in nucleus) [PMID 14562095]
- MSH3 (part of MutSbeta complex) [PMID 8805366]